Left side:
- a 5'-end 5'-phospho-ribonucleoside-RNA: GENERIC:15179; reactive part 5'-end ribonucleotide residue (CHEBI:138282)
- S-adenosyl-L-methionine [S-adenosyl-L-methionine zwitterion]: CHEBI:59789; formula C15H23N6O5S, charge 1; SMILES C[S+](CC[C@H]([NH3+])C(=O)[O-])C[C@H]1O[C@@H](n2cnc3c(N)ncnc32)[C@H](O)[C@@H]1O
Right side:
- a 5'-end (5'-methylphospho)-ribonucleoside-RNA: GENERIC:15181; reactive part 5'-end phopshomethylribonucleoside residue (CHEBI:142776)
- S-adenosyl-L-homocysteine [S-adenosyl-L-homocysteine zwitterion]: CHEBI:57856; formula C14H20N6O5S, charge 0; SMILES Nc1ncnc2c1ncn2[C@@H]1O[C@H](CSCC[C@H]([NH3+])C(=O)[O-])[C@@H](O)[C@H]1O
Reaction SMILES (left to right): *O[C@H]1[C@@H](O)[C@H](*)O[C@@H]1COP(=O)([O-])[O-].C[S+](CC[C@H]([NH3+])C(=O)[O-])C[C@H]1O[C@@H](N2C=NC3=C2N=CN=C3N)[C@H](O)[C@@H]1O>>*O[C@H]1[C@@H](O)[C@H](*)O[C@@H]1COP(=O)([O-])OC.NC1=NC=NC2=C1N=CN2[C@@H]1O[C@H](CSCC[C@H]([NH3+])C(=O)[O-])[C@@H](O)[C@H]1O
Status: approved, chemically balanced.

Enzymes curated in Swiss-Prot (7 proteins, 7 organisms):
- Homo sapiens (Human): BCDIN3D, RNA 5'-monophosphate methyltransferase (Q7Z5W3; experimental; PMID:28119416, PMID:31329584, PMID:31919512)
- Bos taurus (Bovine): BCDIN3D, RNA 5'-monophosphate methyltransferase (Q29S19; by similarity)
- Danio rerio (Zebrafish) (Brachydanio rerio): bcdin3d, Pre-miRNA 5'-monophosphate methyltransferase (A8E7D2; by similarity)
- Mus musculus (Mouse): Bcdin3d, RNA 5'-monophosphate methyltransferase (Q91YP1; by similarity)
- Pongo abelii (Sumatran orangutan) (Pongo pygmaeus abelii): BCDIN3D, RNA 5'-monophosphate methyltransferase (Q5RFI3; by similarity)
- Rattus norvegicus (Rat): Bcdin3d, RNA 5'-monophosphate methyltransferase (D4ABH7; by similarity)
- Xenopus laevis (African clawed frog): bcdin3d, Pre-miRNA 5'-monophosphate methyltransferase (Q7T0L7; by similarity)

Literature: PMID:28119416, PMID:23063121, PMID:30127802

These participants make up RHEA:58656: a 5'-end 5'-phospho-ribonucleoside-RNA + S-adenosyl-L-methionine = a 5'-end (5'-methylphospho)-ribonucleoside-RNA + S-adenosyl-L-homocysteine
Comment: RHEA:58656 part of RHEA:58640
